(1R,5aS,6R)-4a-Hydroxy-1,4,4a,5,5a,6,9,10a-octahydrophenazine-1,6-dicarboxylate <=> (1R,6R)-1,4,5,5a,6,9-Hexahydrophenazine-1,6-dicarboxylate + H2O
KEGG reaction R11569

[Equation]
(1R,5aS,6R)-4a-Hydroxy-1,4,4a,5,5a,6,9,10a-octahydrophenazine-1,6-dicarboxylate <=> (1R,6R)-1,4,5,5a,6,9-Hexahydrophenazine-1,6-dicarboxylate + H2O

[Compounds]
- H2O (C00001, H2O)
- (1R,6R)-1,4,5,5a,6,9-Hexahydrophenazine-1,6-dicarboxylate (C21408, C14H14N2O4)
- (1R,5aS,6R)-4a-Hydroxy-1,4,4a,5,5a,6,9,10a-octahydrophenazine-1,6-dicarboxylate (C21473, C14H16N2O5)

[Substrate-product pairs]
- (1R,6R)-1,4,5,5a,6,9-Hexahydrophenazine-1,6-dicarboxylate / (1R,5aS,6R)-4a-Hydroxy-1,4,4a,5,5a,6,9,10a-octahydrophenazine-1,6-dicarboxylate (RC03475)

[Pathways]
- Phenazine biosynthesis (map00405)
- Metabolic pathways (map01100)
- Biosynthesis of secondary metabolites (map01110)

[Modules]
- Pyocyanine biosynthesis, chorismate => pyocyanine (M00835)

[Orthologs]
- phenazine biosynthesis protein (phzA_B, K20260)
